A compound

Properties:
Formula: C40H54
Exact mass: 534.4226
Mol weight: 534.85

Reactions:
this compound + Oxygen <=> 4'-Apo-beta,psi-caroten-4'-al + 3-Methyl-2-butenal (R09782, EC 1.13.11.59)
3,4-Dehydrolycopene <=> this compound (R10508, EC 5.5.1.19)

Pathways:
Carotenoid biosynthesis (map00906)
Metabolic pathways (map01100)
Biosynthesis of secondary metabolites (map01110)

Modules:
Neurosporaxanthin biosynthesis, fungi, lycopene => neurosporaxanthin (M01042)

Classification:
Lipids > PR  Prenol lipids > PR01 Isoprenoids > PR0107 C40 isoprenoids (tetraterpenes)

Name of this compound: Torulene
KEGG compound C08613

Cross-references:
CAS: 547-23-9
PubChem: 10806
ChEBI: 9638
LIPIDMAPS: LMPR01070088
KNApSAcK: C00003786
J-GLOBAL: J674.606C
